Text mining of the figure suggests these Homo sapiens genes: TRAF2, ATF6, EIF2A, ATF4, BAX

Caption: Viral modulation of UPR-mediated apoptosis signaling. ER stress, often induced by viral infection, activates UPR pathways that can initiate pro-apoptotic cascades. The IRE1 pathway recruits TRAF2 (an interaction modulated by HCV) to activate the JNK cascade. JNK then promotes apoptosis, culminating in caspase activation, a process influenced by viruses like ASFV, CVA16, and PMV. Concurrently, the PERK pathway leads to eIF2α phosphorylation and selective ATF4 translation. ATF4 induces the transcription factor C/EBP homologous protein (CHOP), a key mediator of apoptosis whose expression is influenced by BVDV. Signals from both the IRE1-JNK and PERK-CHOP axes converge to perturb the equilibrium of Bcl-2 family proteins, promoting mitochondrial outer membrane permeabilization and the final activation of the executioner caspase cascade
Paper: Hijacking the unfolded protein response (UPR) pathway: Balancing viral infection and host cell survival. Haoyu Chen, et al. J Biol Chem. 2026 Jan;302(1). PMC12800702, F5
Pathway figure: Viral modulation of UPR-mediated apoptosis signaling
